Ligand: compound 8h [PMID: 21561767]
Type: synthetic organic

Targets:
- ABL proto-oncogene 1, non-receptor tyrosine kinase [ABL1] (inhibitor, inhibition; pIC50 9.7; human; PMID 21561767)
- EPH receptor A2 [EPHA2] (inhibitor, inhibition; pIC50 9.2; human; PMID 21561767)
- EPH receptor A3 [EPHA3] (inhibitor, inhibition; pIC50 8.9; human; PMID 21561767)
- EPH receptor A7 [EPHA7] (inhibitor, inhibition; pIC50 8.4; human; PMID 21561767)
- platelet derived growth factor receptor alpha [PDGFRA] (inhibitor, inhibition; pIC50 8.9; human; PMID 21561767)
- ret proto-oncogene [RET] (inhibitor, inhibition; pIC50 9.7; human; PMID 21561767)
- TEK receptor tyrosine kinase [TEK] (inhibitor, inhibition; pIC50 8.7; human; PMID 21561767)